Colq
Organism: Rattus norvegicus
Protein name: Acetylcholinesterase collagenic tail peptide

Receptors in cell-cell communication lists:
Lrp4 (Low-density lipoprotein receptor-related protein 4): listed by ConnectomeDB2025; PMID 37356721
Musk (Muscle, skeletal receptor tyrosine protein kinase): listed by ConnectomeDB2025; PMID 15159418